MNXR203163: reaction in the MetaNetX namespace

Reaction: reduced [NADPH--hemoprotein reductase] (MNXM1090405) + luvungin A (MNXM1411702) + O2 (MNXM735438) = oxidized [NADPH--hemoprotein reductase] (MNXM1090406) + (1S)-1-hydroxy-luvungin A (MNXM1411704) + H2O (WATER)
Not balanced or not checked.
Compounds:
- reduced [NADPH--hemoprotein reductase] (MNXM1090405; rheaG:11964)
- luvungin A (MNXM1411702; chebi:231475), C32H48O7, charge 0, SMILES CC(=O)O[C@@H]1O[C@@H]([C@@H]2OC2(C)C)C[C@H]1[C@@H]1CC=C2[C@]3(C)[C@H](O)C[C@H]4C(C)(C)OC(=O)CC[C@]4(C)[C@H]3CC[C@]21C
- O2 (MNXM735438; chebi:15379), O2, charge 0, SMILES O=O
- oxidized [NADPH--hemoprotein reductase] (MNXM1090406; rheaG:11965)
- (1S)-1-hydroxy-luvungin A (MNXM1411704; chebi:231477), C32H48O8, charge 0, SMILES CC(=O)O[C@@H]1O[C@@H]([C@@H]2OC2(C)C)C[C@H]1[C@@H]1CC=C2[C@]3(C)[C@H](O)C[C@H]4C(C)(C)OC(=O)C[C@H](O)[C@]4(C)[C@H]3CC[C@]21C
- H2O (WATER; mnx:WATER), H2O, charge 0, SMILES [H]O[H]

The same reaction in each source database:
- Rhea 80319: luvungin A + reduced [NADPH--hemoprotein reductase] + O2 = (1S)-1-hydroxy-luvungin A + oxidized [NADPH--hemoprotein reductase] + H2O + H(+)
